Compound: Lunarine
KEGG compound C10603

Properties
  Formula: C25H31N3O4
  Exact mass: 437.2315
  Mol weight: 437.53

Cross-references
  CAS: 24185-51-1
  PubChem: 12786
  ChEBI: 6566
  KNApSAcK: C00002348
  J-GLOBAL: J16.474G
